LINC01477 (Homo sapiens): relations recorded in Comparative Toxicogenomics Database

LINC01477 is affected by aflatoxin B1 [PMID 32234424].